Transcription factor: PRDM2 (PR/SET domain 2)
Species: Homo sapiens
Database: TRRUST v2
Content: regulatory links found by sentence-based text mining and checked by hand

Targets, direction not stated (1):
- KMT5A (lysine methyltransferase 5A): PMID 24423864
